Reaction: NADH (MNXM10) + 2-dehydro-3-deoxy-D-gluconate (MNXM440) = 3-deoxyfructose (MNXM734879) + NAD(+) (MNXM8) + H2O (WATER)
Not balanced or not checked.
Compounds:
- NADH (MNXM10; chebi:57945), C21H27N7O14P2, charge -2, SMILES NC(=O)C1=CN([C@@H]2O[C@H](COP(=O)([O-])OP(=O)([O-])OC[C@H]3O[C@@H](N4C=NC5=C4N=CN=C5N)[C@H](O)[C@@H]3O)[C@@H](O)[C@H]2O)C=CC1
- 2-dehydro-3-deoxy-D-gluconate (MNXM440; chebi:57990), C6H9O6, charge -1, SMILES O=C([O-])C(=O)C[C@H](O)[C@H](O)CO
- 3-deoxyfructose (MNXM734879; chebi:142685), C6H12O5, charge 0, SMILES O=C(CO)C[C@H](O)[C@H](O)CO
- NAD(+) (MNXM8; chebi:57540), C21H26N7O14P2, charge -1, SMILES NC(=O)C1=CC=C[N+]([C@@H]2O[C@H](COP(=O)([O-])OP(=O)([O-])OC[C@H]3O[C@@H](N4C=NC5=C4N=CN=C5N)[C@H](O)[C@@H]3O)[C@@H](O)[C@H]2O)=C1
- H2O (WATER; mnx:WATER), H2O, charge 0, SMILES [H]O[H]

The same reaction in each source database:
- SABIO-RK: NAD+ + H2O + 3-Deoxy-D-glucosone = NADH + 2-Keto-3-deoxy-D-gluconate

Names: 2-oxoaldehyde dehydrogenase (NAD(+))
EC numbers: 1.2.1.23 (2-oxoaldehyde dehydrogenase (NAD(+)))
Source identifiers: SABIO-RK 10283
MetaNetX MNXR141403
